methylcobalamin (Homo sapiens): relations recorded in Recon X
These relations were computed from reaction records, so a cited paper may support only one of the underlying steps.

methylcobalamin is produced from S-adenosyl-L-methionine [PMID 10377254]; cob(II)alamin [PMID 10377254].